glutamate receptor 1
KEGG ortholog K05197
Symbol: GRIA1

## Pathways
  cAMP signaling pathway (map04024)
  Neuroactive ligand-receptor interaction (map04080)
  Neuroactive ligand signaling (map04082)
  Circadian entrainment (map04713)
  Long-term potentiation (map04720)
  Retrograde endocannabinoid signaling (map04723)
  Glutamatergic synapse (map04724)
  Dopaminergic synapse (map04728)
  Long-term depression (map04730)
  map04900 (map04900)
  Amyotrophic lateral sclerosis (map05014)
  Huntington disease (map05016)
  Spinocerebellar ataxia (map05017)
  Pathways of neurodegeneration - multiple diseases (map05022)
  Amphetamine addiction (map05031)
  Nicotine addiction (map05033)

## Diseases
  Autosomal recessive intellectual developmental disorder (H00768)
  Autosomal dominant intellectual developmental disorder (H00773)

## Functional classification
  KEGG Orthology (KO) > Brite Hierarchies > Protein families: signaling and cellular processes > Ion channels
  Ion channels > Ligand-gated channels > Glutamate (ionotropic)

## Genes in model organisms
  Homo sapiens (human): GRIA1
  Mus musculus (house mouse): Gria1
  Rattus norvegicus (rat): Gria1
  Danio rerio (zebrafish): gria1b, gria1a

## Cross-references
  GO: 0004971 0005234 0015277
  TC: 1.A.10.1.1

## References
  Hollmann M et al. Cloning by functional expression of a member of the glutamate receptor family. Nature 342:643-8 (1989) PMID:2480522
